7-ketolithocholic acid
Rattus norvegicus, Comparative Toxicogenomics Database, MeSH C023020

Effects on cell and tissue processes:
- [paclobutrazol affects linoleic acid metabolic process] which results in decreased abundance of 7-ketolithocholic acid, in Serum (PMID 35298131)
